MNXR116434: reaction in the MetaNetX namespace

Reaction: chi,chi-caroten-18-oate (MNXM13311) + a reduced two electron carrier (MNXM36) + O2 (MNXM735438) = Acceptor (MNXM8975) + 18'-hydroxy-chi,chi-caroten-18-oic acid (MNXM9722) + H2O (WATER)
Not balanced or not checked.
EC numbers: 1.14.99.M6

The same reaction in each source database:
- MetaCyc RXN-10652: chi,chi-caroten-18-oate + dioxygen + a reduced two electron carrier => 18'-hydroxy-chi,chi-caroten-18-oate + H2O + an oxidized electron carrier
- ModelSEED rxn48404: O2 + chi,chi-caroten-18-oate + Donor-H2 = H2O + Acceptor + 18'-hydroxy-chi,chi-caroten-18-oate
